ETA (cpd16337) in ModelSEED biochemistry

formula C20H33O2, charge -1, mass 305.0; SMILES CC/C=C\C/C=C\C/C=C\CCCCCCCCCC(=O)[O-]; InChIKey AHANXAKGNAKFSK-PDBXOOCHSA-M

Synonyms: (11Z,14Z,17Z)-Eicosa-11,14,17-trienoic acid; (11Z,14Z,17Z)-Icosa-11,14,17-trienoic acid; (11Z,14Z,17Z)-eicosa-11,14,17-trienoate; (11Z,14Z,17Z)-eicosatrienoate; (11Z,14Z,17Z)-icosa-11,14,17-trienoate; (11Z,14Z,17Z)-icosatrienoate; (11Z,14Z,17Z)-icosatrienoic acid; (Z,Z,Z)-11,14,17-eicosatrienoate

KEGG C16522; MetaCyc CPD-13815, CPD-17320; ChEBI 77223

Formed in:
- H2O + (11Z,14Z,17Z)-Icosatrienoyl-CoA => CoA + H+ + ETA (rxn11727, EC 3.1.2.-)
- 5 H+ + Malonyl-CoA + Linolenate <=> H2O + CoA + CO2 + ETA (rxn23186)
- H2O + EICOSATRIENOYL-ACP <=> H+ + ACP + ETA (rxn23301, EC 3.1.2.14)
- H2O + (11Z,14Z,17Z)-icosa-11,14,17-trienoyl-CoA => CoA + H+ + ETA (rxn42171)
- H2O + (11Z,14Z,17Z)-eicosatrienamide => NH3 + ETA (rxn55375)
Consumed in:
- O2 + ETA + Donor-H2 <=> 2 H2O + Acceptor + eicosatetraenoate (rxn23187)